Riboflavin biosynthesis in Geobacillus kaustophilus (strain HTA426)

Class: Cofactor biosynthesis

Sub-pathway: riboflavin from 2-hydroxy-3-oxobutyl phosphate and 5-amino-6-(D-ribitylamino)uracil
Step 1 of 2: 6,7-dimethyl-8-ribityllumazine synthase, gene ribH (GK2294), UniProt Q5KXK7, EC 2.5.1.78
  (2S)-2-hydroxy-3-oxobutyl phosphate + 5-amino-6-(D-ribitylamino)uracil = 6,7-dimethyl-8-(1-D-ribityl)lumazine + phosphate + 2 H2O + H(+) [RHEA:26152]
  Function: Catalyzes the formation of 6,7-dimethyl-8-ribityllumazine by condensation of 5-amino-6-(D-ribitylamino)uracil with 3,4-dihydroxy-2-butanone 4-phosphate. This is the penultimate step in the biosynthesis of riboflavin.
  Evidence for the pathway: by sequence model
